Organism: Maridesulfovibrio salexigens (strain ATCC 14822 / DSM 2638 / NCIMB 8403 / VKM B-1763) (Desulfovibrio salexigens)

Sub-pathway: S-methyl-5-thio-alpha-D-ribose 1-phosphate from S-methyl-5'-thioadenosine (hydrolase route)
Step 1 of 2: 5'-methylthioadenosine/S-adenosylhomocysteine nucleosidase, gene mtnN (Desal_3751), UniProt C6BU87, EC 3.2.2.9
  S-adenosyl-L-homocysteine + H2O = S-(5-deoxy-D-ribos-5-yl)-L-homocysteine + adenine [RHEA:17805]
  S-methyl-5'-thioadenosine + H2O = 5-(methylsulfanyl)-D-ribose + adenine [RHEA:13617]
  5'-deoxyadenosine + H2O => 5-deoxy-D-ribose + adenine [RHEA:29859]
  Function: Catalyzes the irreversible cleavage of the glycosidic bond in both 5'-methylthioadenosine (MTA) and S-adenosylhomocysteine (SAH/AdoHcy) to adenine and the corresponding thioribose, 5'-methylthioribose and S-ribosylhomocysteine, respectively. Also cleaves 5'-deoxyadenosine, a toxic by-product of radical S-adenosylmethionine (SAM) enzymes, into 5-deoxyribose and adenine.
  Evidence for the pathway: by sequence model

Sub-pathway: L-methionine from S-methyl-5-thio-alpha-D-ribose 1-phosphate
Step 1 of 6: Methylthioribose-1-phosphate isomerase, gene mtnA (Desal_1026), UniProt C6C0F7, EC 5.3.1.23
  5-(methylsulfanyl)-alpha-D-ribose 1-phosphate = 5-(methylsulfanyl)-D-ribulose 1-phosphate [RHEA:19989]
  Function: Catalyzes the interconversion of methylthioribose-1-phosphate (MTR-1-P) into methylthioribulose-1-phosphate (MTRu-1-P).
  Evidence for the pathway: by sequence model

Pathway: L-methionine biosynthesis via salvage pathway (amino-acid biosynthesis) in Maridesulfovibrio salexigens (strain ATCC 14822 / DSM 2638 / NCIMB 8403 / VKM B-1763) (Desulfovibrio salexigens).
